Pathway figure: Metabolic pathway in which some DEGs related to tribenuron-methyl were involved
Paper: Transcriptome analysis reveals gene responses to herbicide, tribenuron methyl, in Brassica napus L. during seed germination. Liuyan Wang, et al. BMC Genomics. 2021;22:299. PMC8067372, F8
Possible Homo sapiens genes, matched automatically to the figure's text: NOA1

Caption: Metabolic pathway in which some DEGs related to tribenuron-methyl were involved. Boxes generally represent enzymes, small circles represent metabolites, and rounded boxes represent another metabolic pathway diagram. Green represents down-regulated gene, red represents up-regulated gene, and blue represents both up- and down-regulated gene. The expression of gene in this figure refers to comprehensive performance among in Rt VS St, St VS Sck and Rt VS Rck
